tapasin-related protein
KEGG ortholog K28445
Symbol: TAPBPL

## Pathways
- Antigen processing and presentation (map04612)
- Human cytomegalovirus infection (map05163)
- Herpes simplex virus 1 infection (map05168)
- Epstein-Barr virus infection (map05169)
- Human immunodeficiency virus 1 infection (map05170)

## Genes in model organisms
- Homo sapiens (human): TAPBPL
- Mus musculus (house mouse): Tapbpl
- Rattus norvegicus (rat): Tapbpl
- Danio rerio (zebrafish): tapbpl

## Cross-references
- GO: 0023024 0062061
- TC: 8.A.196.1.2

## References
- Boyle LH et al. Tapasin-related protein TAPBPR is an additional component of the MHC class I presentation pathway. Proc Natl Acad Sci U S A 110:3465-70 (2013) PMID:23401559
- McShan AC et al. TAPBPR employs a ligand-independent docking mechanism to chaperone MR1 molecules. Nat Chem Biol 18:859-868 (2022) PMID:35725941
